cyclohexyl methylphosphonofluoridate
Macaca mulatta, Comparative Toxicogenomics Database, MeSH C053914

Cyclohexyl methylphosphonofluoridate results in decreased activity of protein:
- ACHE (PMID 18555982)

Interactions in context:
- asoxime chloride inhibits the reaction [cyclohexyl methylphosphonofluoridate results in decreased activity of ACHE protein] (PMID 18555982)
- HLo 7 inhibits the reaction [cyclohexyl methylphosphonofluoridate results in decreased activity of ACHE protein] (PMID 18555982, 20096273)
- N,N'-monomethylenebis(pyridiniumaldoxime) inhibits the reaction [cyclohexyl methylphosphonofluoridate results in decreased activity of ACHE protein] (PMID 18555982, 20096273)
- Pralidoxime Compounds inhibits the reaction [cyclohexyl methylphosphonofluoridate results in decreased activity of ACHE protein] (PMID 18555982)
- pralidoxime inhibits the reaction [cyclohexyl methylphosphonofluoridate results in decreased activity of ACHE protein] (PMID 20096273)
